Regulated entity: MCM4
Type: protein
Organism: Homo sapiens
Identifier: P33991
Protein name: DNA replication licensing factor MCM4

Curated causal relations that act on it:
ATR (Serine/threonine-protein kinase ATR) up-regulates MCM4 by phosphorylation.
  Evidence (PMID 21070963; Homo sapiens): Together these data strongly support the conclusion that mec1 directly targets the s/tq sites in mcm4 and mcm6, although it is formally possible that mec1 and mrc1 activate a different s/tq-directed kinase to target mcm4 and mcm6.

CDC7 (Cell division cycle 7-related protein kinase) up-regulates MCM4 by phosphorylation.
  Evidence (PMID 21070963; Homo sapiens): Activation of the eukaryotic replicative dna helicase, the mcm2-7 complex, requires phosphorylation by cdc7/dbf4 (dbf4-dependent kinase or ddk), which, in turn, depends on prior phosphorylation of mcm2-7 by an unknown kinase (or kinases).we propose that the resulting mec1 modification of mcm4 and mcm6 further activates ddk phosphorylation of mcm2-7 ( fig. 7aii ).

CDK1 (Cyclin-dependent kinase 1) down-regulates the activity of MCM4 by phosphorylation at Thr19 (GSRRGRAtPAQTPRS).
  Evidence (PMID 12714602; Homo sapiens, HeLa cell): We report here that human mcm4, a subunit of the putative dna replicative helicase, is extensively phosphorylated in hela cells when they are incubated in the presence of inhibitors of dna synthesis or are exposed to uv irradiation. The data presented here indicate that the consecutive actions of atr-chk1 and cdk2 kinases are involved in this phosphorylation in the presence of hydroxyurea. Phosphorylation of t19 correlates with lowered level of dna helicase activity of the purified mcm4,6,7 complex.

CDK2 (Cyclin-dependent kinase 2) down-regulates the activity of MCM4 by phosphorylation at Thr19 (GSRRGRAtPAQTPRS), Ser54 (ELQPMPTsPGVDLQS), Ser32 (RSEDARSsPSQRRRG), Thr110 (PRSGVRGtPVRQRPD); acting in CyclinA2/CDK2.
  Evidence (PMID 12714602; Homo sapiens, HeLa cell): We report here that human mcm4, a subunit of the putative dna replicative helicase, is extensively phosphorylated in hela cells when they are incubated in the presence of inhibitors of dna synthesis or are exposed to uv irradiation. The data presented here indicate that the consecutive actions of atr-chk1 and cdk2 kinases are involved in this phosphorylation in the presence of hydroxyurea. Phosphorylation of t19 correlates with lowered level of dna helicase activity of the purified mcm4,6,7 complex.
  Evidence (PMID 12714602; Homo sapiens): We reported that the dna helicase activity of the human and mouse mcm4-6-7 complex, a sub-complex of the mcm2-7 heterohexamer, is inhibited by the phosphorylation by cdk2-cyclin a we identified six sites, including ser-32, ser-53, and thr-109, in the amino-terminal region of mouse mcm4 that are required for the phosphorylation with cdk2-cyclin a.

CyclinA2/CDK2 (complex: CCNA2, CDK2) down-regulates MCM4 by phosphorylation at Ser32 (RSEDARSsPSQRRRG), Thr110 (PRSGVRGtPVRQRPD), Ser54 (ELQPMPTsPGVDLQS).
  Evidence (PMID 12714602; Homo sapiens, HeLa cell): We reported that the dna helicase activity of the human and mouse mcm4-6-7 complex, a sub-complex of the mcm2-7 heterohexamer, is inhibited by the phosphorylation by cdk2-cyclin a we identified six sites, including ser-32, ser-53, and thr-109, in the amino-terminal region of mouse mcm4 that are required for the phosphorylation with cdk2-cyclin a.